Clavulanic acid biosynthesis

ModelSEED model template for mycobacteria. Each reaction is followed by the functional roles that bring it into a model.

L-Arginine + Glyceraldehyde3-phosphate <=> Phosphate + H+ + L-N2-(2-Carboxyethyl)arginine (rxn03762; conditional)
ATP + L-N2-(2-Carboxyethyl)arginine <=> PPi + AMP + H+ + Deoxyamidinoproclavaminate (rxn03764; conditional)
O2 + 2-Oxoglutarate + Deoxyamidinoproclavaminate <=> CO2 + Succinate + Amidinoproclavaminate (rxn03763; conditional)
H2O + Amidinoproclavaminate <=> Urea + Proclavaminate (rxn03658; conditional)
O2 + 2-Oxoglutarate + Proclavaminate <=> H2O + CO2 + Succinate + Dihydroclavaminate (rxn03765; conditional)
O2 + 2-Oxoglutarate + Dihydroclavaminate <=> H2O + CO2 + Succinate + Clavaminate (rxn03766; conditional)
NADPH + H+ + Clavulanate-9-aldehyde <=> NADP + Clavulanate (rxn14321; gapfilling)